Enzyme: polyphosphate---glucose phosphotransferase
EC 2.7.1.63
Class: Transferases > Transferring phosphorus-containing groups > Phosphotransferases with an alcohol group as acceptor
Systematic name: polyphosphate:D-glucose 6-phosphotransferase
Also called: polyphosphate glucokinase; polyphosphate-D-(+)-glucose-6-phosphotransferase; polyphosphate-glucose 6-phosphotransferase

## Reaction
- (phosphate)n + D-glucose = (phosphate)n-1 + D-glucose 6-phosphate

## Reactions in KEGG
- Polyphosphate + D-Glucose <=> Polyphosphate + D-Glucose 6-phosphate (R02185)
- Polyphosphate + beta-D-Glucose <=> Polyphosphate + beta-D-Glucose 6-phosphate (R02187)
- Polyphosphate + alpha-D-Glucose <=> Polyphosphate + alpha-D-Glucose 6-phosphate (R02189)

## Substrates
- (phosphate)n; D-glucose

## Products
- (phosphate)n-1; D-glucose 6-phosphate

## Pathways
- Glycolysis / Gluconeogenesis (map00010)
- Amino sugar and nucleotide sugar metabolism (map00520)
- Metabolic pathways (map01100)
- Biosynthesis of secondary metabolites (map01110)
- Microbial metabolism in diverse environments (map01120)

## Comment
- Requires a neutral salt, e.g. KCl, for maximum activity. Also acts on glucosamine.

## Orthologs
- polyphosphate glucokinase (ppgK, K00886)

## History
- EC 2.7.1.63 created 1972

## References
- Szymona M. Purification and properties of a new hexokinase utilizing inorganic pyrophosphate. Acta Biochim Pol 9:165-181 (1962)
- SZYMONA M and OSTROWSKI W. INORGANIC POLYPHOSPHATE GLUCOKINASE OF MYCOBACTERIUM PHLEI. Biochim Biophys Acta 85:283-95 (1964) PMID:14212975
